Reaction: tRNA(Asn) + L-asparagine + ATP = diphosphate + AMP + L-Asparaginyl-tRNA(Asn)
Not balanced or not checked.
Compounds:
- tRNA(Asn) (MNXM1091269; rheaG:9659)
- L-asparagine (MNXM1107821; chebi:58048), C4H8N2O3, charge 0, SMILES NC(=O)C[C@H]([NH3+])C(=O)[O-]
- ATP (MNXM3; chebi:30616), C10H12N5O13P3, charge -4, SMILES NC1=NC=NC2=C1N=CN2[C@@H]1O[C@H](COP(=O)([O-])OP(=O)([O-])OP(=O)([O-])[O-])[C@@H](O)[C@H]1O
- diphosphate (MNXM11; chebi:33019), HO7P2, charge -3, SMILES [H]OP(=O)([O-])OP(=O)([O-])[O-]
- AMP (MNXM728294; chebi:456215), C10H12N5O7P, charge -2, SMILES NC1=NC=NC2=C1N=CN2[C@@H]1O[C@H](COP(=O)([O-])[O-])[C@@H](O)[C@H]1O
- L-Asparaginyl-tRNA(Asn) (MNXM741177; biggM:asntrna), C14H19N7O5*, charge 1, SMILES [*]CC1OC(N2C=NC3=C2N=CN=C3N)C(OC(=O)C([NH3+])CC(N)=O)C1O

The same reaction in each source database:
- Rhea: tRNA(Asn) + L-asparagine + ATP = L-asparaginyl-tRNA(Asn) + AMP + diphosphate + H(+)

Names: asparagine--tRNA ligase
EC numbers: 6.1.1.22 (asparagine--tRNA ligase)
Source identifiers: Rhea 11180
MetaNetX MNXR165450
